Heme A biosynthesis in Cereibacter sphaeroides (strain ATCC 17029 / ATH 2.4.9) (Rhodobacter sphaeroides)

Class: Porphyrin-containing compound metabolism

Sub-pathway: heme A from heme O
Step 1 of 1: Heme A synthase, gene ctaA (Rsph17029_3524), UniProt A3PQK0, EC 1.17.99.9
  Fe(II)-heme o + 2 A + H2O => Fe(II)-heme a + 2 AH2 [RHEA:63388]
  Cofactors: heme b
  Location: Cell membrane; Multi-pass membrane protein
  Evidence for the pathway: by sequence model
